A KEGG ortholog group

Pathways
MAPK signaling pathway (map04010)
Cytokine-cytokine receptor interaction (map04060)
FoxO signaling pathway (map04068)
Endocytosis (map04144)
Cellular senescence (map04218)
TGF-beta signaling pathway (map04350)
Osteoclast differentiation (map04380)
Hippo signaling pathway (map04390)
Adherens junction (map04520)
Th17 cell differentiation (map04659)
Relaxin signaling pathway (map04926)
AGE-RAGE signaling pathway in diabetic complications (map04933)
Chagas disease (map05142)
Hepatitis B (map05161)
Human T-cell leukemia virus 1 infection (map05166)
Pathways in cancer (map05200)
Transcriptional misregulation in cancer (map05202)
Colorectal cancer (map05210)
Pancreatic cancer (map05212)
Chronic myeloid leukemia (map05220)
Hepatocellular carcinoma (map05225)
Gastric cancer (map05226)
Diabetic cardiomyopathy (map05415)

Diseases
Esophageal cancer (H00017)
Colorectal cancer (H00020)
Hepatocellular carcinoma (H00048)
Loeys-Dietz syndrome (H00800)
Familial thoracic aortic aneurysm and dissection (H00801)
Hereditary nonpolyposis colorectal cancer (H02565)

Functional classification
KEGG Orthology (KO) > Brite Hierarchies > Protein families: metabolism > Protein kinases
Enzymes > 2. Transferases > 2.7  Transferring phosphorus-containing groups > 2.7.11  Protein-serine/threonine kinases > 2.7.11.30  receptor protein serine/threonine kinase
Protein kinases > Receptor serine/threonine kinases (RSTK): TKL group > TGFBR2 family [OT]

Name of this ortholog: TGF-beta receptor type-2
KEGG ortholog K04388
Symbol: TGFBR2
EC: 2.7.11.30

Genes in model organisms
Homo sapiens (human): TGFBR2
Mus musculus (house mouse): Tgfbr2
Rattus norvegicus (rat): Tgfbr2
Danio rerio (zebrafish): tgfbr2b, tgfbr2l

Cross-references
GO: 0005026

References
Lin HY et al. Expression cloning of the TGF-beta type II receptor, a functional transmembrane serine/threonine kinase. Cell 68:775-85 (1992) PMID:1310899
